Epileptic behavior regulated by kcnd2 Drer
Organism: Danio rerio
Type: Gene Ontology causal activity model
Gene products: kcnd2

Activities:
1. activity of kcnd2 [mutant phenotype: PMID 39021799]
   is causally upstream of or within chemical synaptic transmission [mutant phenotype: PMID 39021799]